Reaction: NADH (MNXM10) + D-allo-2-Heptulose (MNXM1100090) = (meso) D-glycero-D-allo-Heptitol (MNXM1100094) + NAD(+) (MNXM8)
Not balanced or not checked.
Compounds:
- NADH (MNXM10; chebi:57945), C21H27N7O14P2, charge -2, SMILES NC(=O)C1=CN([C@@H]2O[C@H](COP(=O)([O-])OP(=O)([O-])OC[C@H]3O[C@@H](N4C=NC5=C4N=CN=C5N)[C@H](O)[C@@H]3O)[C@@H](O)[C@H]2O)C=CC1
- D-allo-2-Heptulose (MNXM1100090; sabiorkM:30825)
- (meso) D-glycero-D-allo-Heptitol (MNXM1100094; sabiorkM:30829)
- NAD(+) (MNXM8; chebi:57540), C21H26N7O14P2, charge -1, SMILES NC(=O)C1=CC=C[N+]([C@@H]2O[C@H](COP(=O)([O-])OP(=O)([O-])OC[C@H]3O[C@@H](N4C=NC5=C4N=CN=C5N)[C@H](O)[C@@H]3O)[C@@H](O)[C@H]2O)=C1

The same reaction in each source database:
- SABIO-RK: NAD+ + (meso) D-glycero-D-allo-Heptitol = NADH + H+ + D-allo-2-Heptulose

Names: L-iditol 2-dehydrogenase
EC numbers: 1.1.1.14 (L-iditol 2-dehydrogenase)
Source identifiers: SABIO-RK 14883
MetaNetX MNXR172690
